EC 2.4.1.64: alpha,alpha-trehalose phosphorylase (BRENDA) (part 2 of 2)
Reaction: alpha,alpha-trehalose + phosphate = D-glucose + beta-D-glucose 1-phosphate

Protein in Kocuria varians: studied in [Kizawa 1995]
Substrates and products in Kocuria varians: alpha,alpha-trehalose + phosphate <=> D-glucose + beta-D-glucose 1-phosphate [Kizawa 1995]
Inhibitors (-) in Kocuria varians: 1-deoxynojirimycin (1 mM, complete inhibition) [Kizawa 1995]; Cu2+ (1 mM, complete inhibition) [Kizawa 1995]; Ni2+ (1 mM, 88% inhibition) [Kizawa 1995]; validamycin A (10 mM, complete inhibition) [Kizawa 1995]; validoxylamine A (0.2 mM, complete inhibition) [Kizawa 1995]; Zn2+ (1 mM, complete inhibition) [Kizawa 1995]
KM in Kocuria varians: 3.1 mM for phosphate [Kizawa 1995]; 10 mM for trehalose [Kizawa 1995]; 23 mM for glucose [Kizawa 1995]; 38 mM for beta-D-glucose 1-phosphate [Kizawa 1995]
kcat in Kocuria varians: 200 s-1 for phosphate [Kizawa 1995]; 200 s-1 for trehalose [Kizawa 1995]; 660 s-1 for glucose [Kizawa 1995]; 660 s-1 for beta-D-glucose 1-phosphate [Kizawa 1995]
Specific activity in Kocuria varians: 18.2 µmol/min/mg [Kizawa 1995]
Subunits in Kocuria varians: hexamer (6 * 105000, SDS-PAGE) [Kizawa 1995]
Molecular weight in Kocuria varians: 105000 Da (6 * 105000, SDS-PAGE) [Kizawa 1995]; 570000-580000 Da (gel filtration) [Kizawa 1995]
pH optimum in Kocuria varians: 6.3 (synthesis of trehalose) [Kizawa 1995]; 7 (phosphorolysis of trehalose) [Kizawa 1995]
pH range in Kocuria varians: 5.5-7.5 (stable) [Kizawa 1995]
Temperature optimum in Kocuria varians: 32 °C (both directions) [Kizawa 1995]
Thermal stability in Kocuria varians: 30 °C (stable below) [Kizawa 1995]

Protein in Caldanaerobacter subterraneus: studied in [Chen 2014]
Natural substrates and products in Caldanaerobacter subterraneus: D-galactose + beta-D-glucose 1-phosphate <=> lactotrehalose + phosphate [Chen 2014]; lactotrehalose + phosphate <=> D-galactose + beta-D-glucose 1-phosphate [Chen 2014]
Substrates and products in Caldanaerobacter subterraneus: alpha-D-galactopyranosyl alpha-D-glucopyranoside + phosphate <=> D-glucose + beta-D-galactose 1-phosphate (while the wild type enzyme shows very low activity, the mutant enzyme L649G/A693Q/W371Y displays a strict specificity (99%) for beta-D-galactose 1-phosphate as product) [Chen 2014]; D-glucose + beta-D-galactose 1-phosphate <=> alpha-D-galactopyranosyl alpha-D-glucopyranoside + phosphate [Chen 2014]
KM in Caldanaerobacter subterraneus: 0.7 mM for beta-D-galactose 1-phosphate (mutant enzyme L649G/A693Q/W371Y, at pH 6.0 and 60°C) [Chen 2014]; 0.7 mM for beta-D-glucose 1-phosphate (wild type enzyme, at pH 6.0 and 60°C) [Chen 2014]; 3.1 mM for beta-D-glucose 1-phosphate (mutant enzyme L649G/A693Q/W371Y, at pH 6.0 and 60°C) [Chen 2014]; 3.7 mM for D-glucose (wild type enzyme, at pH 6.0 and 60°C) [Chen 2014]; 3.8 mM for beta-D-galactose 1-phosphate (wild type enzyme, at pH 6.0 and 60°C) [Chen 2014]; 4.6 mM for D-glucose (mutant enzyme L649G/A693Q/W371Y, at pH 6.0 and 60°C) [Chen 2014]; 58 mM for D-galactose (mutant enzyme L649G/A693Q/W371Y, at pH 6.0 and 60°C) [Chen 2014]; 125 mM for D-galactose (wild type enzyme, at pH 6.0 and 60°C) [Chen 2014]
kcat in Caldanaerobacter subterraneus: 0.5 s-1 for D-galactose (mutant enzyme L649G/A693Q/W371Y, at pH 6.0 and 60°C) [Chen 2014]; 1.2 s-1 for beta-D-galactose 1-phosphate (wild type enzyme, at pH 6.0 and 60°C) [Chen 2014]; 1.6 s-1 for beta-D-galactose 1-phosphate (mutant enzyme L649G/A693Q/W371Y, at pH 6.0 and 60°C) [Chen 2014]; 4.2 s-1 for D-glucose (mutant enzyme L649G/A693Q/W371Y, at pH 6.0 and 60°C) [Chen 2014]; 7.4 s-1 for beta-D-glucose 1-phosphate (mutant enzyme L649G/A693Q/W371Y, at pH 6.0 and 60°C) [Chen 2014]; 86 s-1 for D-glucose (wild type enzyme, at pH 6.0 and 60°C) [Chen 2014]; 113 s-1 for D-galactose (wild type enzyme, at pH 6.0 and 60°C) [Chen 2014]; 114 s-1 for beta-D-glucose 1-phosphate (wild type enzyme, at pH 6.0 and 60°C) [Chen 2014]
Variants in Caldanaerobacter subterraneus: L649G (the mutant shows severely reduced production of beta-D-glucose 1-phosphate compared to the wild type enzyme) [Chen 2014]; L649G/A693Q (the mutant shows severely reduced production of beta-D-glucose 1-phosphate compared to the wild type enzyme) [Chen 2014]; L649G/A693Q/W371Y (the mutant shows severely reduced production of beta-D-glucose 1-phosphate compared to the wild type enzyme but displays a strict specificity (99%) for beta-D-galactose 1-phosphate as product) [Chen 2014]
Names used in Caldanaerobacter subterraneus: trehalose phosphorylase [Chen 2014]

Protein in Salisediminibacterium selenitireducens: Bsel_1207 (D6XSD4) [Nihira 2013]
Natural substrates and products in Salisediminibacterium selenitireducens: alpha,alpha-trehalose + phosphate <=> D-glucose + beta-D-glucose 1-phosphate [Nihira 2013]; D-glucose + beta-D-glucose 1-phosphate <=> alpha,alpha-trehalose + phosphate [Nihira 2013]
Metals and ions in Salisediminibacterium selenitireducens: K+ (essential for enzymatic activity. Decreasing potassium ion concentrations significantly reduce thermal and pH stabilities of the enzyme) [Nihira 2013]
Inhibitors (-) in Salisediminibacterium selenitireducens: alpha,alpha-trehalose [Nihira 2013]
Ki in Salisediminibacterium selenitireducens: 95 mM for alpha,alpha-trehalose (recombinant enzyme, at pH 6.5 and 30°C) [Nihira 2013]
KM in Salisediminibacterium selenitireducens: 0.14 mM for phosphate (recombinant enzyme, at pH 6.5 and 30°C) [Nihira 2013]; 0.86 mM for alpha,alpha-trehalose (recombinant enzyme, at pH 6.5 and 30°C) [Nihira 2013]; 2 mM for beta-D-glucose 1-phosphate (recombinant enzyme, at pH 6.5 and 30°C) [Nihira 2013]; 5.5 mM for D-glucose (recombinant enzyme, at pH 6.5 and 30°C) [Nihira 2013]
kcat in Salisediminibacterium selenitireducens: 60 s-1 for D-glucose (recombinant enzyme, at pH 6.5 and 30°C) [Nihira 2013]; 68 s-1 for beta-D-glucose 1-phosphate (recombinant enzyme, at pH 6.5 and 30°C) [Nihira 2013]; 210 s-1 for alpha,alpha-trehalose (recombinant enzyme, at pH 6.5 and 30°C) [Nihira 2013]
Function in Salisediminibacterium selenitireducens: metabolism (the enzyme is involved in osmotic control through the biosynthesis of trehalose) [Nihira 2013]
Subunits in Salisediminibacterium selenitireducens: homodimer (2 * 88000, SDS-PAGE) [Nihira 2013]; homodimer (2 * 87889, calculated from amino acid sequence) [Nihira 2013]
Molecular weight in Salisediminibacterium selenitireducens: 87889 Da (2 * 87889, calculated from amino acid sequence) [Nihira 2013]; 88000 Da (2 * 88000, SDS-PAGE) [Nihira 2013]; 170000 Da (gel filtration) [Nihira 2013]
Cloning in Salisediminibacterium selenitireducens: expressed in Escherichia coli BL21(DE3) cells [Nihira 2013]
Purification in Salisediminibacterium selenitireducens: HisTrap column chromatography [Nihira 2013]
Names used in Salisediminibacterium selenitireducens: Bsel_1207 (recombinant protein) [Nihira 2013]; trehalose phosphorylase [Nihira 2013]

Protein in Thermoanaerobacter brockii subsp. brockii: studied in [Van Hoorebeke 2010]
Substrates and products in Thermoanaerobacter brockii subsp. brockii: alpha,alpha-trehalose + phosphate <=> beta-D-glucose 1-phosphate + D-glucose [Van Hoorebeke 2010]
Subunits in Thermoanaerobacter brockii subsp. brockii: homodimer (2 * 90000, SDS-PAGE) [Van Hoorebeke 2010]; homodimer (2 * 84995, calculated from amino acid sequence) [Van Hoorebeke 2010]
Molecular weight in Thermoanaerobacter brockii subsp. brockii: 84995 Da (2 * 84995, calculated from amino acid sequence) [Van Hoorebeke 2010]; 90000 Da (2 * 90000, SDS-PAGE) [Van Hoorebeke 2010]; 180000 Da (gel filtration) [Van Hoorebeke 2010]
Crystal structure in Thermoanaerobacter brockii subsp. brockii: hanging drop vapor diffusion method, using either 10% (w/v) PEG 4000, 0.1 M Tris-HCl pH 7.5, and 1% (v/v) 2-propanol or 10% (w/v) PEG 4000, 0.1 M Tris-HCl pH 7.5, and 1% (w/v) n-octyl-beta-D-glucoside [Van Hoorebeke 2010]
Cloning in Thermoanaerobacter brockii subsp. brockii: expressed in Escherichia coli BL21(DE3) cells [Van Hoorebeke 2010]
Purification in Thermoanaerobacter brockii subsp. brockii: Ni-Sepharose column chromatography and Superdex 200 gel filtration [Van Hoorebeke 2010]
Names used in Thermoanaerobacter brockii subsp. brockii: trehalose phosphorylase [Van Hoorebeke 2010]

Protein in Ascaris suum: studied in [Dmitryjuk 2004]
Source tissue in Ascaris suum: cuticle (and muscle, high activity) [Dmitryjuk 2004]; hemolymph [Dmitryjuk 2004]; intestine [Dmitryjuk 2004]; muscle (and cuticle, high activity) [Dmitryjuk 2004]; reproductive system [Dmitryjuk 2004]

Protein in Anisakis simplex: studied in [Lopienska-Biernat 2007]
Substrates and products in Anisakis simplex: alpha,alpha-trehalose + phosphate -> alpha-D-glucose + beta-D-glucose 1-phosphate [Lopienska-Biernat 2007]
Specific activity in Anisakis simplex: activity of trehalose phosphorylase in L3 larvae is 10times higher than in L4 larvae [Lopienska-Biernat 2007]
Source tissue in Anisakis simplex: larva [Lopienska-Biernat 2007]
Temperature optimum in Anisakis simplex: 37 °C (assay at) [Lopienska-Biernat 2007]
Names used in Anisakis simplex: trehalose phosphorylase [Lopienska-Biernat 2007]

Protein in Bradyrhizobium japonicum: Glycine max Merril cv. Beeson 80 in symbiosis with Bradyrhizobium japonicum [Salminen 1986]
Substrates and products in Bradyrhizobium japonicum: alpha,alpha-trehalose + phosphate <=> D-glucose + beta-D-glucose 1-phosphate [Salminen 1986]
Source tissue in Bradyrhizobium japonicum: bacteroid (from root nodule of Glycine max) [Salminen 1986]

Protein in Amanita muscaria: studied in [Lopez 2007]
Source tissue in Amanita muscaria: when mycorrhizas are separated into mantle and Hartig net, trehalose-6-phosphate synthase, trehalose-6-phosphate phosphatase, and trehalose phosphorylase expression is specifically enhanced in Hartig net hyphae. Compared with the extraradical mycelium, trehalose-6-phosphate synthase and trehalose-6-phosphate phosphatase expression is only slightly increased in the fungal sheath, while the increase in the expression of trehalose phosphorylase is more pronounced [Lopez 2007]
Names used in Amanita muscaria: trehalose phosphorylase [Lopez 2007]

Protein in Salisediminibacterium selenitireducens MLS10: Bsel_1207 (D6XSD4) [Nihira 2013]
Natural substrates and products in Salisediminibacterium selenitireducens MLS10: alpha,alpha-trehalose + phosphate <=> D-glucose + beta-D-glucose 1-phosphate [Nihira 2013]; D-glucose + beta-D-glucose 1-phosphate <=> alpha,alpha-trehalose + phosphate [Nihira 2013]

Protein in Euglena gracilis SM-ZK: studied in [Miyatake 1984]
Substrates and products in Euglena gracilis SM-ZK: alpha,alpha-trehalose + phosphate <=> D-glucose + beta-D-glucose 1-phosphate [Miyatake 1984]

Protein in Actinomadura fulvescens / Actinomadura luteofluorescens / Actinomadura verrucosospora / Asanoa ferruginea / Kineosporia aurantiaca / Nocardia coeliaca / Pseudonocardia autotrophica: studied in [Aisaka 1995]
Substrates and products in Actinomadura fulvescens / Actinomadura luteofluorescens / Actinomadura verrucosospora / Asanoa ferruginea / Kineosporia aurantiaca / Nocardia coeliaca / Pseudonocardia autotrophica: alpha,alpha-trehalose + phosphate <=> D-glucose + beta-D-glucose 1-phosphate [Aisaka 1995]

Protein in Thermoanaerobacter brockii subsp. brockii ATCC 33075: studied in [Van Hoorebeke 2010]
Substrates and products in Thermoanaerobacter brockii subsp. brockii ATCC 33075: alpha,alpha-trehalose + phosphate <=> beta-D-glucose 1-phosphate + D-glucose [Van Hoorebeke 2010]

References:
[Salminen 1986] Salminen, S.O.; Streeter, J.G. Enzymes of alpha,alpha-trehalose metabolism in soybean nodules (1986), Plant Physiol., 81, 538-541.
[Miyatake 1984] Miyatake, K.; Kuramoto, Y.; Kitaoka, S. Fructose 2,6-bisphosphate, a potent regulator of carbohydrate metabolism, inhibits trehalose phosphorylase from protist Euglena gracilis (1984), Biochem. Biophys. Res. Commun., 122, 906-911.
[Aisaka 1995] Aisaka, K.; Masuda, T. Production of trehalose phosphorylase by Catellatospora ferruginea (1995), FEMS Microbiol. Lett., 131, 47-51.
[Kizawa 1995] Kizawa, H.; Miyagawa, K.I.; Sugiyama, Y. Purification and characterization of trehalose phosphorylase from Micrococcus varians (1995), Biosci. Biotechnol. Biochem., 59, 1908-1912.
[Dmitryjuk 2004] Dmitryjuk, M.; Zoltowska, K. Trehalose catabolism enzymes in tissues of Ascaris suum (Nematoda) (2004), Helminthologia, 41, 63-66.
[Lopez 2007] Lopez, M.F.; Maenner, P.; Willmann, A.; Hampp, R.; Nehls, U. Increased trehalose biosynthesis in Hartig net hyphae of ectomycorrhizas (2007), New Phytol., 174, 389-398.
[Lopienska-Biernat 2007] Lopienska-Biernat, E.; Zoltowska, K.; Rokicki, J. Trehalose catabolism enzymes in L3 and L4 larvae of Anisakis simplex (2007), J. Parasitol., 93, 1291-1294.
[Van Hoorebeke 2010] Van Hoorebeke, A.; Stout, J.; Van der Meeren, R.; Kyndt, J.; Van Beeumen, J.; Savvides, S.N. Crystallization and X-ray diffraction studies of inverting trehalose phosphorylase from Thermoanaerobacter sp. (2010), Acta Crystallogr. Sect. F, 66, 442-447.
[Chen 2014] Chen, C.; Van der Borght, J.; De Vreese, R.; Dhooghe, M.; Soetaert, W.; Desmet, T. Engineering the specificity of trehalose phosphorylase as a general strategy for the production of glycosyl phosphates (2014), Chem. Commun. (Camb.), 50, 7834-7836.
[Nihira 2013] Nihira, T.; Saito, Y.; Chiku, K.; Kitaoka, M.; Ohtsubo, K.; Nakai, H. Potassium ion-dependent trehalose phosphorylase from halophilic Bacillus selenitireducens MLS10 (2013), FEBS Lett., 587, 3382-3386.